EC 1.7.2.2: nitrite reductase (cytochrome; ammonia-forming) (BRENDA) (part 2 of 3)

Protein in Desulfovibrio desulfuricans: studied in [Liu 1988, Silveira 2013]; ATCC 27774 [Costa 1996, Almeida 2003, Cunha 2003]; strain ATCC 27774 [Almeida 2007, Zhang 2009]; nrfA (Q8VNU2) (catalytic subunit) [Silveira 2010]; nrfA (Q8VNU2) [Monteiro 2021]
Substrates and products in Desulfovibrio desulfuricans: active site structure determination and analysis, proton transfer is coupled to electron transfer at the active site, overview [Almeida 2007]; nitrite + reduced methyl viologen -> NH3 + oxidized methyl viologen + H2O [Almeida 2007]; nitrite + reduced methyl viologen -> NH3 + H2O + oxidized methyl viologen (nitrite and inhibitor CO both bind to the catalytic heme) [Almeida 2007]; nitrite + reduced anthraquinone-2-sulfonate + H+ -> NH3 + H2O + oxidized anthraquinone-2-sulfonate (about 95% conversion) [Silveira 2010]; nitrite + reduced diquat + H+ -> NH3 + H2O + oxidized diquat (100% conversion) [Silveira 2010]; nitrite + reduced indigo carmine + H+ -> NH3 + H2O + oxidized indigo carmine (75% conversion) [Silveira 2010]; nitrite + reduced methyl viologen + H+ -> NH3 + H2O + oxidized methyl viologen (about 98% conversion) [Silveira 2010]; nitrite + reduced phenosafranine + H+ -> NH3 + H2O + oxidized phenosafranine (about 102% conversion) [Silveira 2010]
Cofactors in Desulfovibrio desulfuricans: heme c (hexaheme protein) [Liu 1988]; heme (NrfA contains five hemes and NrfH four hemes. NrfA contains the high-spin catalytic site (-80 mV) as well as a quite unusual high reduction potential (+ 150 mV)/low-spin bis-His coordinated heme, considered to be the site where electrons enter. The four NrfH hemes are all in a low-spin state) [Almeida 2003]; heme (contains 14 hemes) [Almeida 2007]; heme (the NrfA2NrfH complex houses 14 hemes, closely-spaced hemes in this enzyme with magnetic interactions between them) [Almeida 2007]; methyl viologen (artificial cofactor) [Almeida 2007]; heme [Silveira 2010]
Metals and ions in Desulfovibrio desulfuricans: Calcium (a conserved calcium ion (calcium I) with octahedral coordination is present near the active site. A second calcium site with octahedral geometry, coordinated to propionates of hemes 3 and 4, and caged by a loop non-existent in the previous structures. The main role of this calcium may not be electrostatic but structural) [Cunha 2003]; Fe2+ (the NrfA2NrfH complex houses 14 hemes) [Almeida 2007]
Inhibitors (-) in Desulfovibrio desulfuricans: CO [Costa 1996]; CO (CO and nitrite both bind to the catalytic heme, bimolecular inhibition kinetics, overview; competitive inhibitor) [Almeida 2007]
KM in Desulfovibrio desulfuricans: kinetics, overview [Almeida 2007]; 0.0027 mM for reduced phenosafranine (apparent value, in 0.2 M phosphate buffer pH 7.6, at 37°C) [Silveira 2010]; 0.0064 mM for reduced diquat (apparent value, in 0.2 M phosphate buffer pH 7.6, at 37°C) [Silveira 2010]; 0.015 mM for reduced methyl viologen (apparent value, in 0.2 M phosphate buffer pH 7.6, at 37°C) [Silveira 2010]
kcat in Desulfovibrio desulfuricans: 340 s-1 for nitrite (at pH 7.6, 20°C, in phosphate buffer) [Almeida 2007]; 79 s-1 for reduced phenosafranine (apparent value, in 0.2 M phosphate buffer pH 7.6, at 37°C) [Silveira 2010]; 738 s-1 for reduced methyl viologen (apparent value, in 0.2 M phosphate buffer pH 7.6, at 37°C) [Silveira 2010]; 1064 s-1 for reduced diquat (apparent value, in 0.2 M phosphate buffer pH 7.6, at 37°C) [Silveira 2010]
kcat/KM in Desulfovibrio desulfuricans: 0.029 mM-1 s-1 for reduced phenosafranine (apparent value, in 0.2 M phosphate buffer pH 7.6, at 37°C) [Silveira 2010]; 0.049 mM-1 s-1 for reduced methyl viologen (apparent value, in 0.2 M phosphate buffer pH 7.6, at 37°C) [Silveira 2010]; 0.1664 mM-1 s-1 for reduced diquat (apparent value, in 0.2 M phosphate buffer pH 7.6, at 37°C) [Silveira 2010]
Specific activity in Desulfovibrio desulfuricans: 345 µmol/min/mg (nitrite) [Liu 1988]
Localisation in Desulfovibrio desulfuricans: membrane [Costa 1996, Almeida 2003]; membrane (bound) [Almeida 2007]
Subunits in Desulfovibrio desulfuricans: x * 61000 (NrfA) + x * 19000 (NrfH), heterooligomeric complexhas an average 2NrfA:1NrfH composition [Almeida 2003]
Molecular weight in Desulfovibrio desulfuricans: 66000 Da [Liu 1988]; 66000 Da (SDS-PAGE) [Costa 1996]; 19000 Da (x * 61000 (NrfA) + x * 19000 (NrfH), heterooligomeric complexhas an average 2NrfA:1NrfH composition) [Almeida 2003]; 61000 Da (x * 61000 (NrfA) + x * 19000 (NrfH), heterooligomeric complexhas an average 2NrfA:1NrfH composition) [Almeida 2003]
pH optimum in Desulfovibrio desulfuricans: 7.6 (assay at) [Almeida 2007]
Temperature optimum in Desulfovibrio desulfuricans: 20 °C (assay at) [Almeida 2007]
Crystal structure in Desulfovibrio desulfuricans: hanging drop vapour diffusion method, structure determined to 2.3 A resolution [Cunha 2003]
Application in Desulfovibrio desulfuricans: analysis (development of a conductometric biosensor for nitrite detection using cytochrome c nitrite reductase immobilized on a planar interdigitated electrode. Under the optimum conditions at room temperature, the biosensor shows a fast response to nitrite with a linear range of 0.2120 microM, a sensitivity of 0.194 microS per microM NO2?, and a detection limit of 0.05 microM. The biosensor also shows satisfactory reproducibility. When stored in potassium phosphate buffer at 4 ?C, the biosensor shows good stability over 1 month) [Zhang 2009]; analysis (direct electrochemistry of the multihemic nitrite reductase using carbon nanotube dispersions deposited on pyrolytic graphite macroelectrodes. The multi-walled carbon nanotubes are most favourable for enzyme catalysis studied by cyclic voltammetry) [Silveira 2013]; analysis (construction of pencil lead electrodes with ccNiR being simply drop casted onto the electrode. A functional and fully integrated voltammetric biosensor for nitrite quantification is obtained that allows to observe a decrease in the catalytic current due to cyanide addition. Under turnover conditions, the biosensor shows a linear response with the logarithm of cyanide concentration in the 5-76 microM (cyclic voltammetry) and 1-40 microM (square-wave voltammetry) ranges, with a sensitivity of 20-25% ln 1/[cyanide, microM] and a detection limit of 0.86-4 microM) [Monteiro 2021]
Names used in Desulfovibrio desulfuricans: cytochrome c nitrite reductase [Almeida 2003, Almeida 2007, Silveira 2010]; ccNiR [Almeida 2007, Silveira 2010, Silveira 2013, Monteiro 2021]; NrfA2NrfH complex [Almeida 2007]; NrfA [Monteiro 2021]

Protein in Escherichia coli K-12: ST249 [Kajie 1986]; studied in [Liu 1988]; JCB7123, JCB7120, JCB7121 [Eaves 1998]
Substrates and products in Escherichia coli K-12: hydroxylamine + benzyl viologen reduced -> ? + benzyl viologen oxidized [Kajie 1986]; no nitrate or sulfite reductase activity [Kajie 1986]; not accepted electron donors: NADH, NADPH, ubiquinol-1, menadiol, formate, D-lactate, sn-glycerol-3-phosphate [Kajie 1986]; nitrite + benzyl viologen reduced + H+ -> NH4+ + benzyl viologen oxidized + H2O [Kajie 1986]; nitrite + FADH2 -> NH4+ + FAD [Kajie 1986]; nitrite + FMNH2 -> NH4+ + FMN [Kajie 1986]
Cofactors in Escherichia coli K-12: heme c [Kajie 1986, Liu 1988]; heme c (pentaheme c-type cytochrome) [Eaves 1998]
Metals and ions in Escherichia coli K-12: no non-heme iron [Kajie 1986]
Activators (+) in Escherichia coli K-12: NrfE (gene product necessary for the assembly of the holoenzyme) [Eaves 1998]; NrfF (gene product necessary for the assembly of the holoenzyme) [Eaves 1998]; NrfG (gene product necessary for the assembly of the holoenzyme) [Eaves 1998]
Inhibitors (-) in Escherichia coli K-12: CuCl2 (0.01 mM,70% inhibition; 0.1 mM, 69% inhibition) [Kajie 1986]; CuSO4 (0.01 mM, 68% inhibition) [Kajie 1986]; KCN (0.1 mM, 84% inhibition; 1 mM, 100%) [Kajie 1986]; KNO3 (1 mM, 6% inhibition) [Kajie 1986]; NaN3 (1 mM, 16% inhibition) [Kajie 1986]
KM in Escherichia coli K-12: 0.11 mM for nitrite [Kajie 1986]; 18 mM for hydroxylamine [Kajie 1986]
Specific activity in Escherichia coli K-12: 36 µmol/min/mg (FADH2) [Kajie 1986]; 50 µmol/min/mg (FMNH2) [Kajie 1986]; 2690 µmol/min/mg (hydroxylamine) [Kajie 1986]; 2930 µmol/min/mg (nitrite) [Kajie 1986]; 2930 µmol/min/mg (benzyl viologen) [Kajie 1986]
Localisation in Escherichia coli K-12: periplasm [Eaves 1998]
Variants in Escherichia coli K-12: K100H (mutagenesis of the hem-binding motif CWSCK results in almost complete loss of formate-dependent nitrite reduction) [Eaves 1998]; K100I (mutagenesis of the hem-binding motif CWSCK results in almost complete loss of formate-dependent nitrite reduction) [Eaves 1998]; K100L (mutagenesis of the hem-binding motif CWSCK results in almost complete loss of formate-dependent nitrite reduction) [Eaves 1998]
Subunits in Escherichia coli K-12: monomer (1 * 69000, SDS-PAGE) [Kajie 1986]
Molecular weight in Escherichia coli K-12: 69000 Da (SDS-PAGE) [Kajie 1986]; 72000 Da (native enzyme, gel filtration) [Kajie 1986]; 56300 Da [Liu 1988]; 50590 Da (apoprotein, calculation from DNA sequence) [Eaves 1998]; 53590 Da (MALDI-TOF-MS) [Eaves 1998]
pH optimum in Escherichia coli K-12: 7.5 [Kajie 1986]
Temperature range in Escherichia coli K-12: 10-60 °C (activity increases up to 60) [Kajie 1986]

Protein in Caminibacter mediatlanticus: studied in [Haase 2017]
Natural substrates and products in Caminibacter mediatlanticus: hydroxylamine + ferricytochrome c <=> nitrite + ferrocytochrome c [Haase 2017]; hydroxylamine + ferrocytochrome c <=> NH3 + H2O + ferricytochrome c (cf. EC 1.7.99.1) [Haase 2017]; the recombinant enzyme is able to catalyze reduction of nitrite (yielding ammonium) and hydroxylamine, EC 1.7.99.1, whereas hydroxylamine oxidation is negligible [Haase 2017]; nitrite + 6 ferrocytochrome c + 7 H+ -> NH3 + 2 H2O + 6 ferricytochrome c [Haase 2017]
Substrates and products in Caminibacter mediatlanticus: hydroxylamine + ferrocytochrome c <=> NH3 + H2O + ferricytochrome c (best substrate, cf. EC 1.7.99.1) [Haase 2017]; nitrite + 6 ferrocytochrome c + 7 H+ -> NH3 + 2 H2O + 6 ferricytochrome c (very low activity) [Haase 2017]
Cofactors in Caminibacter mediatlanticus: cytochrome c (multiheme) [Haase 2017]
Metals and ions in Caminibacter mediatlanticus: Fe2+ (heme) [Haase 2017]
KM in Caminibacter mediatlanticus: 1.4 mM for hydroxylamine (oxidation reaction, recombinant MBP-tagged wild-type enzyme, pH 7.0, 37°C) [Haase 2017]; 1.5 mM for nitrite (recombinant MBP-tagged wild-type enzyme, pH 7.0, 37°C) [Haase 2017]; 4.7 mM for nitrite (recombinant MBP-tagged mutant W434Y, pH 7.0, 37°C) [Haase 2017]; 6 mM for hydroxylamine (reduction reaction, recombinant MBP-tagged wild-type enzyme, pH 7.0, 37°C) [Haase 2017]; 16.9 mM for hydroxylamine (reduction reaction, recombinant MBP-tagged mutant W434Y, pH 7.0, 37°C) [Haase 2017]
Specific activity in Caminibacter mediatlanticus: 0.01 µmol/min/mg (below, purified recombinant MBP-tagged enzyme mutant W434Y, substrate hydroxylamine, oxidation, pH 7.0, 37°C) [Haase 2017]; 0.1 µmol/min/mg (purified recombinant MBP-tagged wild-type enzyme, substrate hydroxylamine, oxidation, pH 7.0, 37°C) [Haase 2017]; 1 µmol/min/mg (purified recombinant MBP-tagged wild-type enzyme, substrate nitrite, pH 7.0, 37°C) [Haase 2017]; 2.9 µmol/min/mg (purified recombinant MBP-tagged enzyme mutant W434Y, substrate nitrite, pH 7.0, 37°C) [Haase 2017]; 98 µmol/min/mg (purified recombinant MBP-tagged enzyme mutant W434Y, substrate hydroxylamine, reduction, pH 7.0, 37°C) [Haase 2017]; 158 µmol/min/mg (purified recombinant MBP-tagged wild-type enzyme, substrate hydroxylamine, reduction, pH 7.0, 37°C) [Haase 2017]
Function in Caminibacter mediatlanticus: evolution (the enzyme is a member of the multiheme cytochrome c family. Members of the Hao subfamily, here called epilonHao proteins, have been predicted from the genomes of nitrate/nitrite-ammonifying bacteria that usually lack NrfA. Formation of a membrane-bound HaoCA assembly reminiscent of the menaquinol-oxidizing NrfHA complex. epsilonHao proteins form a subfamily of ammonifying cytochrome c nitrite reductases that represents a missing link in the evolution of NrfA, EC 1.7.2.2, and Hao, EC 1.7.99.1, enzymes, epsilonHao-type proteins are ancestors of different multiheme cytochrome c (MCC) subfamilies that catalyze either reductive (NrfA-type MCCs) or oxidative (Hao/Hdh-type MCCs) reactions. Comparison of the enzyme from Caminibacter mediatlanticus with NrfA from Wolinella succinogenes and Hao from Nitrosomonas europaea, overview) [Haase 2017]
Variants in Caminibacter mediatlanticus: introduction of a tyrosine residue at a position known to cause covalent trimerization of Hao proteins does neither stimulate hydroxylamine oxidation nor generate the Hao-typical absorbance maximum at 460 nm [Haase 2017]; W434Y (site-directed mutagenesis, the mutant shows unaltered hydroxylamine oxidation activity, but decreased hydroxylamine reduction and increased nitrite reduction compared to the wild-type enzyme) [Haase 2017]
pH optimum in Caminibacter mediatlanticus: 7 (assay at) [Haase 2017]
Temperature optimum in Caminibacter mediatlanticus: 37 °C (assay at) [Haase 2017]
Cloning in Caminibacter mediatlanticus: gene haoA, recombinant expression of wild-type and mutant enzymes in Wolinella succinogenes strain DSM 1740 as maltose-binding-protein fusion His6-tagged enzyme [Haase 2017]
Purification in Caminibacter mediatlanticus: recombinant wild-type and mutant MBP-tagged enzymes from Wolinella succinogenes strain DSM 1740 by affinity chromatography, cleavage of the MBP-tag by TEV protease [Haase 2017]
Names used in Caminibacter mediatlanticus: CmHao [Haase 2017]; epsilonHao [Haase 2017]; epsilonproteobacterial hydroxylamine oxidoreductase [Haase 2017]; haoA [Haase 2017]; cf. EC 1.7.99.1 [Haase 2017]

Protein in Campylobacter curvus: hcp (A7GXH2) [Haase 2017]
Natural substrates and products in Campylobacter curvus: hydroxylamine + ferricytochrome c <=> nitrite + ferrocytochrome c [Haase 2017]; hydroxylamine + ferrocytochrome c <=> NH3 + H2O + ferricytochrome c (cf. EC 1.7.99.1) [Haase 2017]; the recombinant enzyme is able to catalyze reduction of nitrite (yielding ammonium) and hydroxylamine, EC 1.7.99.1, whereas hydroxylamine oxidation is negligible [Haase 2017]; nitrite + 6 ferrocytochrome c + 7 H+ -> NH3 + 2 H2O + 6 ferricytochrome c [Haase 2017]
Cofactors in Campylobacter curvus: cytochrome c (multiheme) [Haase 2017]
Metals and ions in Campylobacter curvus: Fe2+ (heme) [Haase 2017]
KM in Campylobacter curvus: 1.5 mM for hydroxylamine (oxidation reaction, recombinant MBP-tagged wild-type enzyme, pH 7.0, 37°C) [Haase 2017]; 2.7 mM for nitrite (recombinant MBP-tagged wild-type enzyme, pH 7.0, 37°C) [Haase 2017]; 2.99 mM for nitrite (recombinant MBP-tagged mutant W434Y, pH 7.0, 37°C) [Haase 2017]; 5.3 mM for hydroxylamine (oxidation reaction, recombinant MBP-tagged mutant W434Y, pH 7.0, 37°C) [Haase 2017]; 6.6 mM for hydroxylamine (reduction reaction, recombinant MBP-tagged wild-type enzyme, pH 7.0, 37°C) [Haase 2017]; 6.75 mM for hydroxylamine (reduction reaction, recombinant MBP-tagged mutant W434Y, pH 7.0, 37°C) [Haase 2017]
Specific activity in Campylobacter curvus: 0.03 µmol/min/mg (purified recombinant MBP-tagged wild-type enzyme, substrate hydroxylamine, oxidation, pH 7.0, 37°C) [Haase 2017]; 0.04 µmol/min/mg (below, purified recombinant MBP-tagged enzyme mutant W434Y, substrate hydroxylamine, oxidation, pH 7.0, 37°C) [Haase 2017]; 8 µmol/min/mg (purified recombinant MBP-tagged enzyme mutant W434Y, substrate nitrite, pH 7.0, 37°C) [Haase 2017]; 27 µmol/min/mg (purified recombinant MBP-tagged wild-type enzyme, substrate nitrite, pH 7.0, 37°C) [Haase 2017]; 68 µmol/min/mg (purified recombinant MBP-tagged wild-type enzyme, substrate hydroxylamine, reduction, pH 7.0, 37°C) [Haase 2017]; 77 µmol/min/mg (purified recombinant MBP-tagged enzyme mutant W434Y, substrate hydroxylamine, reduction, pH 7.0, 37°C) [Haase 2017]
Function in Campylobacter curvus: evolution (the enzyme is a member of the multiheme cytochrome c family. Members of the Hao subfamily, here called epilonHao proteins, have been predicted from the genomes of nitrate/nitrite-ammonifying bacteria that usually lack NrfA. Formation of a membrane-bound HaoCA assembly reminiscent of the menaquinol-oxidizing NrfHA complex. epsilonHao proteins form a subfamily of ammonifying cytochrome c nitrite reductases that represents a missing link in the evolution of NrfA, EC 1.7.2.2, and Hao, EC 1.7.99.1, enzymes, epsilonHao-type proteins are ancestors of different multiheme cytochrome c (MCC) subfamilies that catalyze either reductive (NrfA-type MCCs) or oxidative (Hao/Hdh-type MCCs) reactions. Comparison of the enzyme from Campylobacter curvus with NrfA from Wolinella succinogenes and Hao from Nitrosomonas europaea, overview) [Haase 2017]
Variants in Campylobacter curvus: introduction of a tyrosine residue at a position known to cause covalent trimerization of Hao proteins does neither stimulate hydroxylamine oxidation nor generate the Hao-typical absorbance maximum at 460 nm [Haase 2017]; W434Y (site-directed mutagenesis, the mutant shows unaltered hydroxylamine oxidation, but slightly reduced hydroxylamine reduction and significantly reduced nitrite reduction compared to the wild-type enzyme) [Haase 2017]
pH optimum in Campylobacter curvus: 7 (assay at) [Haase 2017]
Temperature optimum in Campylobacter curvus: 37 °C (assay at) [Haase 2017]
Cloning in Campylobacter curvus: gene haoA, recombinant expression of wild-type and mutant enzymes in Wolinella succinogenes strain DSM 1740 as maltose-binding-protein fusion His6-tagged enzyme [Haase 2017]
Purification in Campylobacter curvus: recombinant wild-type and mutant MBP-tagged enzymes from Wolinella succinogenes strain DSM 1740 by affinity chromatography, cleavage of the MBP-tag by TEV protease [Haase 2017]
Names used in Campylobacter curvus: CcuHao [Haase 2017]; epsilonHao [Haase 2017]; epsilonproteobacterial hydroxylamine oxidoreductase [Haase 2017]; haoA [Haase 2017]; cf. EC 1.7.99.1 [Haase 2017]

Protein in Campylobacter fetus subsp. fetus: studied in [Haase 2017]
Natural substrates and products in Campylobacter fetus subsp. fetus: hydroxylamine + ferricytochrome c <=> nitrite + ferrocytochrome c [Haase 2017]; hydroxylamine + ferrocytochrome c <=> NH3 + H2O + ferricytochrome c (cf. EC 1.7.99.1) [Haase 2017]; the recombinant enzyme is able to catalyze reduction of nitrite (yielding ammonium) and hydroxylamine, EC 1.7.99.1, whereas hydroxylamine oxidation is negligible [Haase 2017]; nitrite + 6 ferrocytochrome c + 7 H+ -> NH3 + 2 H2O + 6 ferricytochrome c [Haase 2017]
Substrates and products in Campylobacter fetus subsp. fetus: nitrite + 6 ferrocytochrome c + 7 H+ -> NH3 + 2 H2O + 6 ferricytochrome c (best substrate) [Haase 2017]
Cofactors in Campylobacter fetus subsp. fetus: cytochrome c (multiheme) [Haase 2017]
Metals and ions in Campylobacter fetus subsp. fetus: Fe2+ (heme) [Haase 2017]
KM in Campylobacter fetus subsp. fetus: 0.89 mM for nitrite (recombinant MBP-tagged wild-type enzyme, pH 7.0, 37°C) [Haase 2017]; 1 mM for hydroxylamine (oxidation reaction, recombinant MBP-tagged wild-type enzyme, pH 7.0, 37°C) [Haase 2017]; 1.9 mM for hydroxylamine (reduction reaction, recombinant MBP-tagged wild-type enzyme, pH 7.0, 37°C) [Haase 2017]; 2.39 mM for nitrite (recombinant MBP-tagged mutant W434Y, pH 7.0, 37°C) [Haase 2017]; 7.4 mM for hydroxylamine (reduction reaction, recombinant MBP-tagged mutant W434Y, pH 7.0, 37°C) [Haase 2017]
Specific activity in Campylobacter fetus subsp. fetus: 0.01 µmol/min/mg (below, purified recombinant MBP-tagged enzyme mutant W434Y, substrate hydroxylamine, oxidation, pH 7.0, 37°C) [Haase 2017]; 0.07 µmol/min/mg (purified recombinant MBP-tagged wild-type enzyme, substrate hydroxylamine, oxidation, pH 7.0, 37°C) [Haase 2017]; 16.7 µmol/min/mg (purified recombinant MBP-tagged enzyme mutant W434Y, substrate nitrite, pH 7.0, 37°C) [Haase 2017]; 149 µmol/min/mg (purified recombinant MBP-tagged wild-type enzyme, substrate hydroxylamine, reduction, pH 7.0, 37°C) [Haase 2017]; 181 µmol/min/mg (purified recombinant MBP-tagged wild-type enzyme, substrate nitrite, pH 7.0, 37°C) [Haase 2017]; 225 µmol/min/mg (purified recombinant MBP-tagged enzyme mutant W434Y, substrate hydroxylamine, reduction, pH 7.0, 37°C) [Haase 2017]
Function in Campylobacter fetus subsp. fetus: evolution (the enzyme is a member of the multiheme cytochrome c family. Members of the Hao subfamily, here called epilonHao proteins, have been predicted from the genomes of nitrate/nitrite-ammonifying bacteria that usually lack NrfA. Formation of a membrane-bound HaoCA assembly reminiscent of the menaquinol-oxidizing NrfHA complex. epsilonHao proteins form a subfamily of ammonifying cytochrome c nitrite reductases that represents a missing link in the evolution of NrfA, EC 1.7.2.2, and Hao, EC 1.7.99.1, enzymes, epsilonHao-type proteins are ancestors of different multiheme cytochrome c (MCC) subfamilies that catalyze either reductive (NrfA-type MCCs) or oxidative (Hao/Hdh-type MCCs) reactions. Comparison of the enzyme from Campylobacter fetus with NrfA from Wolinella succinogenes and Hao from Nitrosomonas europaea, overview) [Haase 2017]
Variants in Campylobacter fetus subsp. fetus: introduction of a tyrosine residue at a position known to cause covalent trimerization of Hao proteins does neither stimulate hydroxylamine oxidation nor generate the Hao-typical absorbance maximum at 460 nm [Haase 2017]; W434Y (site-directed mutagenesis, the mutant shows unaltered hydroxylamine oxidation activity, but highly increased hydroxylamine reduction and highly reduced nitrite reduction compared to the wild-type enzyme) [Haase 2017]
pH optimum in Campylobacter fetus subsp. fetus: 7 (assay at) [Haase 2017]
Temperature optimum in Campylobacter fetus subsp. fetus: 37 °C (assay at) [Haase 2017]
Cloning in Campylobacter fetus subsp. fetus: gene haoA, recombinant expression of wild-type and mutant enzymes in Wolinella succinogenes strain DSM 1740 as maltose-binding-protein fusion His6-tagged enzyme [Haase 2017]
Purification in Campylobacter fetus subsp. fetus: recombinant wild-type and mutant MBP-tagged enzymes from Wolinella succinogenes strain DSM 1740 by affinity chromatography, cleavage of the MBP-tag by TEV protease [Haase 2017]
Names used in Campylobacter fetus subsp. fetus: CfHao [Haase 2017]; epsilonHao [Haase 2017]; epsilonproteobacterial hydroxylamine oxidoreductase [Haase 2017]; haoA [Haase 2017]; cf. EC 1.7.99.1 [Haase 2017]

Protein in Shewanella oneidensis: nrfA (Q8EAC7) [Judd 2012, Youngblut 2014, Stein 2015, Shahid 2021, Ali 2019]; pyrB (Q8EHC7) [Fu 2015]
Natural substrates and products in Shewanella oneidensis: nitrite + 6 ferrocytochrome c + 7 H+ -> NH3 + 2 H2O + 6 ferricytochrome c [Fu 2015]
Substrates and products in Shewanella oneidensis: protein film voltammetry shows that all detected electron transfer steps are one-electron in nature. Enzyme displays substrate inhibition during nitrite turnover and negative cooperativity during hydroxylamine turnover [Judd 2012]; nitrite + reduced + acceptor -> NH3 + oxidized acceptor + H2O [Judd 2012]; enzyme catalyzes the six-electron reduction of nitrite to ammonia in vivo, but oxidizes hydroxylamine in the presence of large quantities of this substrate, yielding nitrite as the sole free nitrogenous product, reaction of EC 1.7.2.6 [Youngblut 2014]
Cofactors in Shewanella oneidensis: cytochrome c (an enzyme-bound c-type cytochrome with a non-canonical CX2CK motif. CcmI, i.e. cytochrome c maturation system I, an apocytochrome c chaperone, is important and essential for maturation of c-type cytochromes with the non-canonical heme binding motif (HBM) CX2CK, presumably by ensuring that heme attachment at canonical HBMs occurs before apoprotein degradation. Both CcmISo-1 and CcmISo-2 are required for maturation of NrfA. The periplasmic portion of CcmI, CcmI-2, interacts with C-terminus of enzyme NrfA. Heme attachment to the apoprotein is achieved stereochemically by linking of the 2-vinyl and 4-vinyl of heme b via thioether bonds to the N-terminal and C-terminal cysteines, respectively, within heme binding motif. NrfASo is unstable unless heme attachment is timely accomplished, the failure of heme ligation in NrfASo results in rapid degradation, NrfA is rapidly degraded unless properly maturated) [Fu 2015]
Inhibitors (-) in Shewanella oneidensis: nitrite (substrate inhibition) [Judd 2012]
Ki in Shewanella oneidensis: 18 mM for nitrite (pH 8.3, 20°C) [Judd 2012]
KM in Shewanella oneidensis: 0.054 mM for nitrite (pH 8.3, 20°C) [Judd 2012]
kcat in Shewanella oneidensis: 7 s-1 for nitrite (pH 8.3, 20°C) [Judd 2012]
Function in Shewanella oneidensis: physiological function (gene SO0265 encodes CcmI, an apocytochrome c chaperone, that is important and essential for maturation of c-type cytochromes with the canonical heme binding motif(s) (HBM and CX2CH) and nitrite reductase NrfA carrying a non-canonical CX2CK motif, respectively. The N-terminal transmembrane segment of CcmI, CcmI-1, is sufficient for maturation of the former but the entire protein is required for maturation of the latter. SirE is not required for maturation of NrfA) [Fu 2015]; metabolism (reduction of nitrite-loaded ccNiR by N,N,N',N'-tetramethyl-pphenylenediamine generates a transient intermediate, identified as FeH1II(NO2-), where FeH1 represents the ccNiR active site. FeH1II(NO2-) accumulates rapidly and is then more slowly converted to the two-electron-reduced moiety [FeH1NO]7. ccNiR is not reduced beyond the [FeH1NO]7 state. The midpoint potentials for sequential reduction of FeH1III(NO2-) to FeH1II(NO2-) and then to [FeH1NO]7 are 130 and 370 mV versus the standard hydrogen electrode, respectively. With weak reductants, free NO radical is released from nitrite-loaded ccNiR) [Shahid 2021]; metabolism (nitrite-loaded ccNiR is reduced in a concerted two-electron step to generate an [FeNO]7 moiety at the active site, with an associated midpoint potential of +246 mV vs standard hydrogen electrode at pH 7. Cyanide-bound active site reduction is a one-electron process with a midpoint potential of +20 mV, and without a strong-field ligand the active site midpoint potential shifts 70 mV lower still. The [FeNO]7 moiety possesses an spectral signature, different from those normally observed for [FeNO]7 hemes, that may indicate magnetic interaction of the active site with nearby hemes. Catalytic nitrite reduction to ammonia by ccNiR requires an applied potential of at least -120 mV, well below the midpoint potential for [FeNO]7 formation) [Ali 2019]
Variants in Shewanella oneidensis: H268M (one of the EPR-silent heme's histidine axial ligands is replaced with a methionine) [Stein 2015]; K119H (site-directed mutagensis, mutation of the essential lysine residue of the non-canonical HBM (CX2CK), inactive mutant. The mutant NrfA protein displays a similar pattern of rapid degradation like the wild-type without maturation) [Fu 2015]; K119L (site-directed mutagensis, mutation of the essential lysine residue of the non-canonical HBM (CX2CK), inactive mutant. The mutant NrfA protein displays a similar pattern of rapid degradation like the wild-type without maturation) [Fu 2015]; costruction of a DELTAnrfA mutant enzyme knockout strain, expression of the wild-type enzyme from vector pHG101 can restore the enzyme activity, but not expression of enzyme mutants K119L and K119H [Fu 2015]
Stability in Shewanella oneidensis: NrfASo is unstable unless heme attachment is timely accomplished [Fu 2015]
Crystal structure in Shewanella oneidensis: UV/Vis spectropotentiometric results yield highly reproducible values for the heme midpoint potentials, which can be assigned to specific hemes in each protomer. Addition of the strong-field ligand cyanide leads to a 70 mV positive shift of the active site's midpoint potential, the cyanide binds to the initially 5-coordinate high-spin heme and triggers a high-spin to low-spin transition. With cyanide present three of the remaining hemes give rise to distinctive and readily assignable EPR spectral changes upon reduction [Stein 2015]
Cloning in Shewanella oneidensis: recombinant expression of wild-type and mutant enzymes in Escherichia coli [Fu 2015]
Application in Shewanella oneidensis: analysis (trapping of a putative intermediate by controlling the electrochemical potential at which reduction takes place. An [FeNO}]7 active site is a catalytic intermediate in the ccNiR-mediated reduction of nitrite to ammonia. At low potentials the species is rapidly reduced and does not accumulate, while at higher potentials it is trapped, thus preventing catalytic ammonia formation) [Ali 2019]
Names used in Shewanella oneidensis: NrfA [Judd 2012, Stein 2015, Fu 2015, Shahid 2021, Ali 2019]; nitrite reductase [Fu 2015]; ccNiR [Shahid 2021, Ali 2019]; cytochrome c nitrite reductase [Shahid 2021, Ali 2019]; cytochrome c-552 [Shahid 2021, Ali 2019]

References:
[Kajie 1986] Kajie, S.; Anraku, Y. Purification of a hexaheme cytochrome c552 from Escherichia coli K 12 and its properties as a nitrite reductase (1986), Eur. J. Biochem., 154, 457-463.
[Liu 1988] Liu, M.C.; Bakel, B.W.; Liu, M.Y.; Dao, T.N. Purification of Vibrio fischeri nitrite reductase and its characterization as a hexaheme c-type cytochrome (1988), Arch. Biochem. Biophys., 262, 259-265.
[Costa 1996] Costa, C.; Moura, J.J.; Moura, I.; Wang, Y.; Huynh, B.H. Redox properties of cytochrome c nitrite reductase from Desulfovibrio desulfuricans ATCC 27774 (1996), J. Biol. Chem., 271, 23191-23196.
[Eaves 1998] Eaves, D.J.; Grove, J.; Staudenmann, W.; James, P.; Poole, R.K.; White, S.A.; Griffiths, I.; Cole, J.A. Involvement of products of the nrfEFG genes in the covalent attachment of heme c to a novel cysteine-lysine motif in the cytochrome c552 nitrite reductase from Escherichia coli (1998), Mol. Microbiol., 28, 205-216.
[Almeida 2003] Almeida, M.G.; Macieira, S.; Goncalves, L.L.; Huber, R.; Cunha, C.A.; Romao, M.J.; Costa, C.; Lampreia, J.; Moura, J.J.; Moura, I. The isolation and characterization of cytochrome c nitrite reductase subunits (NrfA and NrfH) from Desulfovibrio desulfuricans ATCC 27774. Re-evaluation of the spectroscopic data and redox properties (2003), Eur. J. Biochem., 270, 3904-3915.
[Cunha 2003] Cunha, C.A.; Macieira, S.; Dias, J.M.; Almeida, G.; Goncalves, L.L.; Costa, C.; Lampreia, J.; Huber, R.; Moura, J.J.; Moura, I.; Romao, M.J. Cytochrome c nitrite reductase from Desulfovibrio desulfuricans ATCC 27774. The relevance of the two calcium sites in the structure of the catalytic subunit (NrfA) (2003), J. Biol. Chem., 278, 17455-17465.
[Almeida 2007] Almeida, M.G.; Silveira, C.M.; Guigliarelli, B.; Bertrand, P.; Moura, J.J.; Moura, I.; Leger, C. A needle in a haystack: The active site of the membrane-bound complex cytochrome c nitrite reductase (2007), FEBS Lett., 581, 284-288.
[Zhang 2009] Zhang, Z.; Xia, S.; Leonard, D.; Jaffrezic-Renault, N.; Zhang, J.; Bessueille, F.; Goepfert, Y.; Wang, X.; Chen, L.; Zhu, Z.; Zhao, J.; Almeida, M.G.; Silveira, C.M. A novel nitrite biosensor based on conductometric electrode modified with cytochrome c nitrite reductase composite membrane (2009), Biosens. Bioelectron., 24, 1574-1579.
[Silveira 2010] Silveira, C.M.; Besson, S.; Moura, I.; Moura, J.J.; Almeida, M.G. Measuring the cytochrome C nitrite reductase activity-practical considerations on the enzyme assays (2010), Bioinorg. Chem. Appl., 2010, 634597.
[Judd 2012] Judd, E.T.; Youngblut, M.; Pacheco, A.A.; Elliott, S.J. Direct electrochemistry of Shewanella oneidensis cytochrome c nitrite reductase: evidence of interactions across the dimeric interface (2012), Biochemistry, 51, 10175-10185.
[Youngblut 2014] Youngblut, M.; Pauly, D.J.; Stein, N.; Walters, D.; Conrad, J.A.; Moran, G.R.; Bennett, B.; Pacheco, A.A. Shewanella oneidensis cytochrome c nitrite reductase (ccNiR) does not disproportionate hydroxylamine to ammonia and nitrite, despite a strongly favorable driving force (2014), Biochemistry, 53, 2136-2144 .
[Stein 2015] Stein, N.; Love, D.; Judd, E.T.; Elliott, S.J.; Bennett, B.; Pacheco, A.A. Correlations between the electronic properties of Shewanella oneidensis cytochrome c nitrite reductase (ccNiR) and its structure effects of heme oxidation state and active site ligation (2015), Biochemistry, 54, 3749-3758 .
[Silveira 2013] Silveira, C.; Pimpao, M.; Pedroso, H.; Rodrigues, P.; Moura, J.; Pereira, M.; Almeida, M. Probing the surface chemistry of different oxidized MWCNT for the improved electrical wiring of cytochrome c nitrite reductase (2013), Electrochem. Commun., 35, 17-21 .
[Haase 2017] Haase, D.; Hermann, B.; Einsle, O.; Simon, J. Epsilonproteobacterial hydroxylamine oxidoreductase (epsilonHao) characterization of a missing link in the multihaem cytochrome c family (2017), Mol. Microbiol., 105, 127-138 .
[Fu 2015] Fu, H.; Jin, M.; Wan, F.; Gao, H. Shewanella oneidensis cytochrome c maturation component CcmI is essential for heme attachment at the non-canonical motif of nitrite reductase NrfA (2015), Mol. Microbiol., 95, 410-425 .
[Shahid 2021] Shahid, S.; Ali, M.; Legaspi-Humiston, D.; Wilcoxen, J.; Pacheco, A.A. A kinetic investigation of the early steps in cytochrome c nitrite reductase (ccNiR)-catalyzed reduction of nitrite (2021), Biochemistry, 60, 2098-2115 .
[Monteiro 2021] Monteiro, T.; Coelho, A.R.; Moreira, M.; Viana, A.S.; Almeida, M.G. Interfacing the enzyme multiheme cytochrome c nitrite reductase with pencil lead electrodes Towards a disposable biosensor for cyanide surveillance in the environment (2021), Biosens. Bioelectron., 191, 113438 .
[Ali 2019] Ali, M.; Stein, N.; Mao, Y.; Shahid, S.; Schmidt, M.; Bennett, B.; Pacheco, A.A. Trapping of a putative intermediate in the cytochrome c nitrite Reductase (ccNiR)-catalyzed reduction of nitrite Implications for the ccNiR reaction mechanism (2019), J. Am. Chem. Soc., 141, 13358-13371 .